# Cell division control protein 42 homolog (gene CDC42, UniProt P60953, HMDBP01784, locus 1p36.1); also called G25K GTP-binding protein

Organism: Homo sapiens
EC: 3.6.5.2
Location: Cell membrane; Lipid-anchor; Cytoplasmic side (Potential)
General function: Involved in GTP binding
Specific function: Plasma membrane-associated small GTPase which cycles between an active GTP-bound and an inactive GDP-bound state. In active state binds to a variety of effector proteins to regulate cellular responses. Involved in epithelial cell polarization processes. Causes the formation of thin, actin-rich surface projections called filopodia
Domains: Ras (PF00071)

## Pathways
Intracellular Signalling Through Adenosine Receptor A2a and Adenosine (SMP00320); Intracellular Signalling Through Adenosine Receptor A2b and Adenosine (SMP00321)

## Associated metabolites
Guanosine triphosphate; Guanosine diphosphate; Guanosine monophosphate

## Gene Ontology
Component: cell part; intracellular
Function: gtp binding; binding; guanyl ribonucleotide binding; guanyl nucleotide binding; purine nucleotide binding; nucleotide binding
Process: regulation of biological process; biological regulation; small gtpase mediated signal transduction; intracellular signal transduction; regulation of cellular process; signal transduction

## References
PMID 15489334, PMID 16710414, PMID 19608861, PMID 10587647, PMID 11260256, PMID 10954424, PMID 11130076, PMID 12612085, PMID 19362538, PMID 19039103, PMID 2122236, PMID 2124704, PMID 8504089, PMID 2496687, PMID 1898776, PMID 10490598, PMID 10816584, PMID 12172552, PMID 9220962, PMID 9760238, PMID 9262406, PMID 10211824